Drug: Brimonidine tartrate and timolol maleate
KEGG drug D10298
Also called: Combigan (TN); Aibeta (TN)

Properties
* Component: Brimonidine tartrate, Timolol maleate

Efficacy
* Antiglaucoma

Diseases
* Glaucoma

Class
* Ophthalmic agent
* DG03201  Intraocular pressure lowering agent
* DG03030  Combination of carbonic anhydrase inhibitor and beta blocker

Products
* BRIMONIDINE TARTRATE AND TIMOLOL MALEATE (Alembic Pharmaceuticals Limited), BRIMONIDINE TARTRATE AND TIMOLOL MALEATE (Alembic Pharmaceuticals), BRIMONIDINE TARTRATE AND TIMOLOL MALEATE (Amneal Pharmaceuticals NY LLC), BRIMONIDINE TARTRATE AND TIMOLOL MALEATE (Florida Pharmaceutical Products), BRIMONIDINE TARTRATE AND TIMOLOL MALEATE (Pacific Pharma), BRIMONIDINE TARTRATE AND TIMOLOL MALEATE (Sandoz), BRIMONIDINE TARTRATE AND TIMOLOL MALEATE (Somerset Therapeutics), BRIMONIDINE TARTRATE AND TIMOLOL MALEATE (Upsher-Smith Laboratories), BRIMONIDINE TARTRATE/TIMOLOL MALEATE (ARMAS PHARMACEUTICALS), BRIMONIDINE TARTRATE/TIMOLOL MALEATE (Glenmark Pharmaceuticals), BRIMONIDINE TARTRATE/TIMOLOL MALEATE OPHTHALMIC SOLUTION (Apotex Corp.), BRIMONIDINE TARTRATE/TIMOLOL MALEATE OPHTHALMIC SOLUTION (Bryant Ranch Prepack), BRIMONIDINE TARTRATE/TIMOLOL MALEATE OPHTHALMIC SOLUTION (Caplin Steriles Limited), BRIMONIDINE TARTRATE/TIMOLOL MALEATE OPHTHALMIC SOLUTION (Leading Pharma)

Classification
* Anatomical Therapeutic Chemical (ATC) classification > S SENSORY ORGANS > S01 OPHTHALMOLOGICALS > S01E ANTIGLAUCOMA PREPARATIONS AND MIOTICS > S01ED Beta blocking agents > S01ED51 Timolol, combinations
* USP drug classification > Ophthalmic Agents > Ophthalmic Agents, Combinations > Brimonidine Tartrate/ Timolol
* Therapeutic category of drugs in Japan > 1  Agents affecting nervous system and sensory organs > 13  Agents affecting sensory organs > 131  Ophthalmic agents > 1319  Others
* Drug groups > Ophthalmic agent > DG03201  Intraocular pressure lowering agent > DG03030  Combination of carbonic anhydrase inhibitor and beta blocker
* Drug classes > Ophthalmic agent > DG03201  Intraocular pressure lowering agent

Comment
* Treatment of glaucoma, ocular hypertension
* Therapeutic category: 1319
* ATC code: S01ED51
* Product: D10298<JP/US>

Cross-references
* PubChem: 163312329
